KEGG pathway (hsa05226 gastric cancer)
Exploring the Mechanisms of Traditional Chinese Herbal Therapy in Gastric Cancer: A Comprehensive Network Pharmacology Study of the Tiao-Yuan-Tong-Wei decoction. Juan Chen, et al. Pharmaceuticals (Basel). 2024 Apr;17(4). PMC11054859, F6

KEGG pathway (hsa05226 gastric cancer). The red nodes represent up-regulated genes while the green ones are down-regulated genes. Two genes are linked together with solid lines if they function together in the present KEGG pathways while those connected with dotted lines do not function together

Candidate Homo sapiens genes, from OCR of the figure and alias matching: APC, SMAD4, MUC2, SHH, POLK
